Organism: Mus musculus
Source: CORUM 5.0

Subunits:
1. Stx6
2. Stx7
3. Vamp8
4. Vti1b

Complex: SNARE complex (Stx6, Stx7, Vamp8, Vti1b)